Is there a role for HSF1 in viral infections?
Is there a role for HSF1 in viral infections?. Antonia Reyes, et al. FEBS Open Bio. 2022 Jun;12(6):1112-1124. PMC9157408, F2

Schematic representations of the participation of HSF1 in viral infections. Red arrows indicate inhibitory pathways, while green arrows indicate activation pathways. From left to right: (1a) HSF1 associates with Nef, an early viral protein produced during HIV‐1 infection and (1b) activates HSP40, which promotes (1c) viral gene expression. (1d) HSF1 promotes the reactivation of HIV from latency, by binding to the 5'LTR in the viral genome and (1e) promotes the recruitment of protein complexes, such as p300. (1f) Additionally, HSF1 recruits p300 for self‐acetylation. (1g) HSF1 acts as a repressor in HIV‐induced inflammation, which occurs through a competition between HSF1 and nuclear factor κB (NF‐κB), which inhibits the NF‐κB pathway. (2a) HSF1 binds to ASPP2, which blocks the translocation of HSF1 to the nucleus and impairs Atg7 transcription, (2b) thus preventing autophagy and the replication of the hepatitis B virus (HBV) in hepatocytes. (3) HSF1 promotes autophagy through the transcription of Atg7 and inhibits dengue virus (DENV) replication. (4) HSF1 and heat shock proteins (HSPs), such as HSP90, HSP70, and other HSPs promote the replication of vaccinia virus (VACV). (5) Coxsackievirus B3 (CVB3) activates HSF1 and promotes the transcription of the gene of HSP70 through which downstream interactions promote viral replication. (6) There is a heat shock response element (HSE) in the viral genome of Epstein–Barr virus (EBV), specifically in the Qp gene. HSF1 binds to Qp promoting the initiation of viral replication in EBV‐infected cells. (7) The human cytomegalovirus (HCMV) promotes HSF1 activation to inhibit apoptosis, thus extending the lifespan of infected monocytes. (8) Finally, a constitutively active mutant of HSF1 (cHSF1) induces viral replication, and its overexpression induces a tumor‐specific immune response when using the oncolytic adenovirus Adel55.

Candidate Homo sapiens genes, from OCR of the figure and alias matching: HSF1, ATG7, MTOR
